Organism: Escherichia coli K-12 MG1655
Location: Periplasm
General function: Involved in binding
Specific function: Part of the ABC transporter complex fhuCDB involved in iron(3+)-hydroxamate import. Binds the iron(3+)-hydroxamate complex and transfers it to the membrane-bound permease. Required for the transport of all iron(3+)-hydroxamate siderophores such as ferrichrome, gallichrome, desferrioxamine, coprogen, aerobactin, shizokinen, rhodotorulic acid and the antibiotic albomycin

Metabolites:
Adenosine triphosphate; ADP; Aerobactin; Ferric coprogen; Ferrichrome; Ferrichrome minus Fe(III); Ferroxamine; Hydrogen ion; Phosphate; Water

Gene Ontology:
Function: cation transmembrane transporter activity; di-, tri-valent inorganic cation transmembrane transporter activity; inorganic cation transmembrane transporter activity; ion transmembrane transporter activity; iron ion transmembrane transporter activity; substrate-specific transmembrane transporter activity; transmembrane transporter activity; transporter activity
Process: cation transport; establishment of localization; high-affinity iron ion transport; ion transport; iron ion transmembrane transport; iron ion transport; metal ion transport; transition metal ion transport; transport

References:
PMID 9278503, PMID 2823072, PMID 11805094, PMID 10742172, PMID 3301821, PMID 8202364, PMID 16738553, PMID 7651325, PMID 17218314

Protein: Iron(3+)-hydroxamate-binding protein fhuD (fhuD, b0152, UniProt P07822); also called Ferric hydroxamate uptake protein D, Ferrichrome-binding periplasmic protein, Iron(III)-hydroxamate-binding protein fhuD